# ethylmalonyl-CoA/methylmalonyl-CoA decarboxylase
KEGG ortholog K18426
Symbol: ECHDC1
EC: 4.1.1.94, 4.1.1.-

[Reactions catalysed]
(S)-Methylmalonyl-CoA <=> Propanoyl-CoA + CO2 (R00923)

[Pathways]
Propanoate metabolism (map00640)
Metabolic pathways (map01100)

[Functional classification]
Enzymes > 4. Lyases > 4.1  Carbon-carbon lyases > 4.1.1  Carboxy-lyases > 4.1.1.94  ethylmalonyl-CoA decarboxylase

[Genes in model organisms]
Homo sapiens (human): ECHDC1
Mus musculus (house mouse): Echdc1
Caenorhabditis elegans (nematode): C32E8.9
Rattus norvegicus (rat): Echdc1
Danio rerio (zebrafish): echdc1

[Cross-references]
GO: 0004492

[References]
Linster CL et al. Ethylmalonyl-CoA decarboxylase, a new enzyme involved in metabolite proofreading. J Biol Chem 286:42992-3003 (2011) doi:10.1074/jbc.M111.281527
